Ketone bodies synthesis and degradation
Organism: Gallus gallus. WikiPathways WP784.
This pathway was inferred from Homo sapiens pathway WP311(r21335)] with a 55% conversion rate.
Classified as: ketone bodies metabolic pathway

Ketone bodies are three water-soluble compounds that are produced as by-products when fatty acids are broken down for energy in the liver and kidney. They are used as a source of energy in the heart and brain. In the brain, they are a vital source of energy during fasting.

Source: Wikipedia

Interactions (the order is not curated; it follows the arrows of the diagram):
1. Fatty acid beta-oxidation leads to Acetyl-CoA (dashed line)
2. Acetoacetate <-> 3-Hydroxy-butyrate (catalysed by BDH1 (BDH1A))
3. Acetoacetate <-> Acetoacetyl-CoA (catalysed by OXCT1)
4. Acetoacetyl-CoA leads to Acetyl-CoA (catalysed by ACAT1)
5. Acetoacetyl-CoA leads to 3-Hydroxy-3-methylglutaryl-CoA (also taking part, side not shown in the drawing: Acetyl-CoA; catalysed by HMGCS2)
6. Acetoacetyl-CoA leads to Fatty acid metabolism (dashed line)
7. 3-Hydroxy-3-methylglutaryl-CoA leads to Acetyl-CoA + Acetoacetate (catalysed by HMGCL)
8. Sterol biosynthesis <-> 3-Hydroxy-3-methylglutaryl-CoA (dashed line)
9. Glycolysis leads to Acetyl-CoA (dashed line)
10. Pyruvate metabolism leads to Acetoacetyl-CoA (dashed line)

Genes and proteins (5): HMGCL, ACAT1, HMGCS2, OXCT1, BDH1A

Metabolites: Acetyl-CoA (CAS 72-89-9), Acetoacetyl-CoA (CAS 1420-36-6), 3-Hydroxy-butyrate (PubChem-compound 441), Acetoacetate (PubChem-compound 6971017), 3-Hydroxy-3-methylglutaryl-CoA (CAS 1553-55-5)

Diagram labels: (HMG-CoA cycle); * pathway-regulated enzymes: HMG-CoA synthase, mt
References:
- Fukao T et al. (2004) Pathways and control of ketone body metabolism: on the fringe of lipid biochemistry. Prostaglandins Leukot Essent Fatty Acids. PMID 14769483